(R)-Reticuline (cpd03083) in ModelSEED biochemistry

formula C19H24NO4, charge 1, mass 329.0; SMILES COc1ccc(C[C@@H]2c3cc(O)c(OC)cc3CC[NH+]2C)cc1O; InChIKey BHLYRWXGMIUIHG-OAHLLOKOSA-O

Synonyms: (+)-reticuline; (1R)-1,2,3,4-Tetrahydro-1-[(3-hydroxy-4-methoxyphenyl)methyl]-6- methoxy-2-methyl-7-isoquinolinol; (1R)-1,2,3,4-Tetrahydro-1-[(3-hydroxy-4-methoxyphenyl)methyl]-6-methoxy-2-methyl-7-isoquinolinol; (1R)-7-hydroxy-1-(3-hydroxy-4-methoxybenzyl)-6-methoxy-2-methyl-1,2,3,4-tetrahydroisoquinolinium; (R)-N-methylnorreticuline; (R)-reticulinium; (R)-reticulinium cation

KEGG C05178; MetaCyc CPD-21512, R-RETICULINE; ChEBI 58144

Formed in:
- NADPH + H+ + 1,2-Dehydroreticuline => NADP + (R)-Reticuline (rxn03211, EC 1.5.1.27)
- S-Adenosyl-L-methionine + N-Norreticuline <=> S-Adenosyl-homocysteine + H+ + (R)-Reticuline (rxn03531, EC 2.1.1.115)
Consumed in:
- NADPH + O2 + H+ + (R)-Reticuline => 2 H2O + NADP + Salutaridine (rxn03212, EC 1.14.21.4)
- S-Adenosyl-L-methionine + (R)-Reticuline <=> S-Adenosyl-homocysteine + H+ + Laudanine (rxn14225, EC 2.1.1.-)
- S-Adenosyl-L-methionine + (R)-Reticuline <=> S-Adenosyl-homocysteine + H+ + (-)-Laudanidine (rxn15790, EC 2.1.1.-, 2.1.1.291)
- O2 + (R)-Reticuline + Reduced flavin <=> 2 H2O + H+ + Salutaridine + Flavin (rxn46492, EC 1.14.19.67)
- O2 + (R)-Reticuline + reduced [NADPH--hemoprotein reductase] <=> 2 H2O + H+ + Salutaridine + oxidized [NADPH--hemoprotein reductase] (rxn49160)
- S-Adenosyl-L-methionine + (R)-Reticuline <=> S-Adenosyl-homocysteine + H+ + (R)-tembetarine (rxn53164)